# PDGFRA
Type: protein
Organism: Homo sapiens
Identifier: P16234
Protein name: Platelet-derived growth factor receptor alpha

Targets:
- PDGFRA up-regulates AKT1 (indirect). PMID 24743741
- PDGFRA up-regulates ERK1/2 (protein family) (indirect). PMID 24743741
- PDGFRA up-regulates CRK by binding. PMID 19426560, PMID 10733900
- PDGFRA up-regulates the activity of PDGFRA by phosphorylation at Tyr988, Tyr762, Tyr1018. PMID 7535778, PMID 9546424
- PDGFRA up-regulates PLCG1 by phosphorylation. PMID 7535778
- PDGFRA up-regulates the activity of PTK2 by phosphorylation at Tyr194. PMID 20802513
- PDGFRA up-regulates the activity of SRC by phosphorylation at Tyr419. PMID 15489898